L-methionine biosynthesis via de novo pathway in Staphylococcus haemolyticus (strain JCSC1435)

Class: Amino-acid biosynthesis

Sub-pathway: L-homocysteine from L-cystathionine
Step 1 of 1: Cystathionine beta-lyase MetC, gene metC (SH2636), UniProt Q4L332, EC 4.4.1.13
  L,L-cystathionine + H2O = L-homocysteine + pyruvate + NH4(+) [RHEA:13965] PMID:19035565
  an S-substituted L-cysteine + H2O = a thiol + pyruvate + NH4(+) [RHEA:18121] PMID:19035565
  Cofactors: pyridoxal 5'-phosphate
  Regulation: Cystathionine beta-lyase activity is inhibited by sweat components such as glycine, serine and ammonium sulfate. Inhibited by cystathionine at a concentration higher than 6 mM.
  Evidence for the pathway: curator inference (PMID:19035565)

Sub-pathway: L-methionine from L-homocysteine (MetE route)
Step 1 of 1: 5-methyltetrahydropteroyltriglutamate--homocysteine methyltransferase, gene metE (SH2638), UniProt Q4L330, EC 2.1.1.14
  5-methyltetrahydropteroyltri-L-glutamate + L-homocysteine = tetrahydropteroyltri-L-glutamate + L-methionine [RHEA:21196]
  Cofactors: Zn(2+)
  Function: Catalyzes the transfer of a methyl group from 5-methyltetrahydrofolate to homocysteine resulting in methionine formation.
  Evidence for the pathway: by sequence model
